Biosynthesis of merochlorin A, merochlorin B, deschloro-merochlorin A, deschloro-merochlorin B and 4 more in Streptomyces sp. CNH189

Organism: Streptomyces sp. CNH189 (NCBI taxon 1136432)
Biosynthetic class: PKS, Type III; terpene, Sesquiterpene (prenyltransferases mcl23; synthases mcl22)
Locus: JX186999.1. Evidence linking the locus to the compound: Knock-out studies; Enzymatic assays; Heterologous expression
Annotation: completeness complete, quality questionable.

Compounds
- merochlorin A: C25H31ClO4, 430.1911 Da; SMILES CC(C)C1CC2C(C)(CCC=C(C)C)C3(Cl)C(=O)C2(C1)C1=CC(O)=CC(O)=C1C3=O; bioactivity: antibacterial; database ids npatlas:NPA07975
- merochlorin B: C25H29ClO4, 428.1754 Da; SMILES CC(C)=CCCC1(C)OC2=C(Cl)C(=O)C3=C(O)C=C(O)C=C3C22CC(CC12)=C(C)C; bioactivity: antibacterial; database ids npatlas:NPA015740
- deschloro-merochlorin A: C25H30O4, 394.2144 Da; SMILES OC1=C2C([C@]3(C/C(C4)=C(C)\C)[C@@H]4[C@@](C)(CC/C=C(C)/C)[C@](C3=O)([H])C2=O)=CC(O)=C1; bioactivity: antibacterial
- deschloro-merochlorin B: C25H30O4, 394.2144 Da; SMILES OC1=C2C(C(C3C(C)(CC/C=C(C)/C)O4)(C/C(C3)=C(C)/C)C4=C([H])C2=O)=CC(O)=C1; bioactivity: antibacterial
- isochloro-merochlorin B: C25H29ClO4, 428.1754 Da; SMILES OC1=C2C(C(C3C(C)(CC/C=C(C)/C)O4)(C/C(C3)=C(C)/C)C4=C([H])C2=O)=CC(O)=C1Cl; bioactivity: antibacterial
- dichloro-merochlorin B: C25H28Cl2O4, 462.1365 Da; SMILES OC1=C2C(C(C3C(C)(CC/C=C(C)/C)O4)(C/C(C3)=C(C)/C)C4=C(Cl)C2=O)=CC(O)=C1Cl; bioactivity: antibacterial
- merochlorin D: C26H33ClO5, 460.2017 Da; SMILES CC(C)=CCCC(C)=CCC(CC1(O)C(=O)C2=C(C(O)=CC(O)=C2)C(=O)C1(C)Cl)=C(C)C; bioactivity: antibacterial; database ids npatlas:NPA08389
- merochlorin C: C26H32Cl2O5, 494.1627 Da; SMILES CC(C)=C1CC=C(C)CCC(Cl)C(C)(C)OC2=CC(O)=C3C(=O)C(C)(Cl)C(O)(C1)C(=O)C3=C2; bioactivity: antibacterial; database ids npatlas:NPA011421

An unusual terpene cyclization catalyzed by chloroperoxidases not by classic terpene synthase/cyclases

Genes, in cluster order
- mcl1 (AGH68886.1; 285 aa, - strand): methylenetetrahydrofolate reductase. role: precursor biosynthesis
- mcl2 (AGH68887.1; 357 aa, - strand): isoprenyl diphosphate synthase. role: precursor biosynthesis; domains NapT7
- mcl3 (AGH68888.1; 325 aa, - strand): ketoacyl-ACP synthase III. role: precursor biosynthesis; domains fabH
- mcl4 (AGH68889.1; 391 aa, - strand): HMG-CoA synthase. role: precursor biosynthesis; domains Chal_sti_synt_N
- mcl5 (AGH68890.1; 353 aa, - strand): HMG-CoA reductase. role: precursor biosynthesis
- mcl6 (AGH68891.1; 364 aa, - strand): isopentenyldiphosphate isomerase. role: precursor biosynthesis
- mcl7 (AGH68892.1; 370 aa, - strand): phosphomevalonate kinase. role: precursor biosynthesis
- mcl8 (AGH68893.1; 346 aa, - strand): mevalonate diphosphate decarboxylase. role: precursor biosynthesis
- mcl9 (AGH68894.1; 345 aa, - strand): mevalonate kinase. role: precursor biosynthesis
- mcl10 (AGH68895.1; 61 aa, - strand): MerR-like transcriptional regulator. role: regulation
- mcl11 (AGH68896.1; 209 aa, - strand): hypothetical protein
- mcl12 (AGH68897.1; 673 aa, + strand): oxidoreductase
- mcl13 (AGH68898.1; 479 aa, + strand): 3-carboxymuconate cycloisomerase. predicted role: biosynthetic, additional
- mcl14 (AGH68899.1; 513 aa, + strand): FAD-dependent oxidoreductase. predicted role: biosynthetic, additional
- mcl15 (AGH68900.1; 566 aa, + strand): cytochrome B-like protein
- mcl16 (AGH68901.1; 119 aa, + strand): hypothetical protein
- mcl17 (AGH68902.1; 358 aa, + strand): type-III polyketide synthase. role: scaffold biosynthesis (shown by activity assay); domains Chal_sti_synt_N, Chal_sti_synt_C
- mcl18 (AGH68903.1; 186 aa, + strand): monooxygenase. role: tailoring (shown by knock-out)
- mcl19 (AGH68904.1; 388 aa, + strand): aminotransferase. predicted role: biosynthetic, additional; domains DegT_DnrJ_EryC1, Aminotran_1_2
- mcl20 (AGH68905.1; 528 aa, + strand): AMP-dependent synthetase. predicted role: biosynthetic, additional; domain order AMP-binding
- mcl21 (AGH68906.1; 377 aa, + strand): methyltransferase. role: tailoring (shown by knock-out)
- mcl22 (AGH68907.1; 217 aa, + strand): isosesquilavandulyl diphosphate synthase. role: precursor biosynthesis (shown by activity assay)
- mcl23 (AGH68908.1; 305 aa, + strand): aromatic prenyltransferase. role: tailoring (shown by activity assay); domains orf2_PTase
- mcl24 (AGH68909.1; 517 aa, + strand): vanadium-dependent chloroperoxidase. role: tailoring (shown by activity assay)
- mcl25 (AGH68910.1; 520 aa, + strand): MFS-like transporter. role: transport
- mcl26 (AGH68911.1; 317 aa, - strand): aromatase. predicted role: biosynthetic, additional; domain order Polyketide_cyc2
- mcl27 (AGH68912.1; 240 aa, - strand): thioesterase. predicted role: biosynthetic, additional; domain order Thioesterase
- mcl28 (AGH68913.1; 273 aa, - strand): SARP-like transcriptional regulator. role: regulation
- mcl29 (AGH68914.1; 222 aa, - strand): TetR-like transcriptional regulator. role: regulation
- mcl30 (AGH68915.1; 772 aa, - strand): iron-sulfur-binding oxidoreductase
- mcl31 (AGH68916.1; 289 aa, - strand): SARP-like transcriptional regulator. role: regulation
- mcl32 (AGH68917.1; 215 aa, - strand): TetR-like transcriptional regulator. role: regulation
- mcl33 (AGH68918.1; 485 aa, - strand): NRPS-like condensation domain. predicted role: biosynthetic, additional; domain order Condensation_DCL
- mcl34 (AGH68919.1; 313 aa, - strand): SARP-like transcriptional regulator. role: regulation
- mcl35 (AGH68920.1; 271 aa, + strand): SARP-like transcriptional regulator. role: regulation
- mcl36 (AGH68921.1; 280 aa, - strand): SARP-like transcriptional regulator. role: regulation
- mcl37 (AGH68922.1; 330 aa, + strand): AfsA-like gamma-butyrolactone synthase. role: regulation; domains AfsA
- mcl38 (AGH68923.1; 254 aa, + strand): oxidoreductase. predicted role: biosynthetic, additional; domain order PKS_KR
- mcl39 (AGH68924.1; 531 aa, + strand): MFS-like transporter. role: transport
- mcl40 (AGH68925.1; 531 aa, + strand): vanadium-dependent chloroperoxidase. role: tailoring (shown by other in vivo study)
- mcl41 (AGH68926.1; 240 aa, + strand): thioredoxin-like oxidoreductase

Assembly line
Module 1 on mcl17 (PKS trans at): ketosynthase

References: PMID 22784372